Indinavir Drug Metabolism Action Pathway (SMP0142686)

Organism: Homo sapiens
Category: Drug Action

Compounds and other labels in the diagram
Indinavir